One subsystem of iAM_Pc455, a genome-scale metabolic model of Plasmodium cynomolgi strain B: 10 reactions and 7 genes.
The model file names no subsystems; reactions are grouped by the subsystem or pathway that their identifiers have in BiGG, VMH, KEGG or MetaCyc, so a group may be only a fragment of its pathway.

1. Glycerol 3 phosphate dehydrogenase  NAD, EC 1.1.1.8, 1.1.1.94
   Dihydroxyacetone phosphate + H+ + NADH <=> Glycerol 3-phosphate + NAD+  (cytosol)
   Genes: PCYB_092100 or PCYB_144260
   Rhea 11092, 11093; KEGG R00842; MetaNetX MNXR99876

2. Glycerol-3-phosphate dehydrogenase (NAD), EC 1.1.1.8, 1.1.1.94
   Dihydroxyacetone phosphate + H+ + NADH <=> Glycerol 3-phosphate + NAD+  (chloroplast)
   Genes: PCYB_092100 or PCYB_144260
   Rhea 11092, 11093; KEGG R00842; MetaNetX MNXR99876

3. Serine decarboxylase, EC 4.1.1
   H+ + L-Serine => CO2 + Ethanolamine  (cytosol)
   Rhea 45827, 45826; MetaNetX MNXR104335

4. Ethanolamine kinase, EC 2.7.1.82
   ATP + Ethanolamine => ADP + Ethanolamine phosphate + H+  (cytosol)
   Genes: PCYB_093060
   Rhea 13069, 13070; KEGG R01468; MetaNetX MNXR97969

5. Phosphoethanolamine cytidyltransferase, EC 2.7.7.14
   CTP + Ethanolamine phosphate + H+ => CDPethanolamine + Diphosphate  (cytosol)
   Genes: PCYB_121600
   Rhea 24595, 24593; KEGG R02038; MetaNetX MNXR102498

6. Glycerophosphodiester phosphodiesterase (Glycerophosphocholine), EC 3.1.4.46, 3.1.4.2
   Sn-Glycero-3-phosphocholine + H2O => Choline + Glycerol 3-phosphate + H+  (cytosol)
   Genes: PCYB_135010
   Rhea 16061, 16063; KEGG R01030; MetaNetX MNXR100410

7. Choline kinase, EC 2.7.1.32
   ATP + Choline => ADP + Choline phosphate + H+  (cytosol)
   Genes: PCYB_135450
   Rhea 12837, 12838; KEGG R01021; MetaNetX MNXR96702

8. Choline phosphate cytididyltransferase, EC 2.7.7.15
   Choline phosphate + CTP + H+ => CDPcholine + Diphosphate  (cytosol)
   Genes: PCYB_142590
   Rhea 18999, 18997; KEGG R01890; MetaNetX MNXR96686

9. Glycerophosphodiester phosphodiesterase (Glycerophosphoethanolamine), EC 3.1.4.46, 3.1.4.2
   Sn-Glycero-3-phosphoethanolamine + H2O => Ethanolamine + Glycerol 3-phosphate + H+  (cytosol)
   Genes: PCYB_135010
   Rhea 29320, 29322; KEGG R01470; MetaNetX MNXR100411

10. Glycerophosphodiester phosphodiesterase (Glycerophosphoglycerol), EC 3.1.4.46
   Glycerophosphoglycerol + H2O => Glycerol 3-phosphate + Glycerol + H+  (cytosol)
   Genes: PCYB_135010
   MetaNetX MNXR100413

Subsystem: Glycerophospholipid metabolism